MNXR186733: reaction in the MetaNetX namespace

Reaction: acetyl-CoA (MNXM1104266) + Alcohols (MNXM491162) = CoA (MNXM727276) + Acetic ester (MNXM729090)
Not balanced or not checked.

The same reaction in each source database:
- ModelSEED rxn46185: Acetyl-CoA + Alcohols = CoA + Acetic ester
